alpha-Fluoro-beta-alanine
KEGG compound C16632
Also called: 3-Amino-2-fluoropropionic acid

[Properties]
Formula: C3H6FNO2
Exact mass: 107.0383
Mol weight: 107.08

[Reactions]
alpha-Fluoro-beta-ureidopropionic acid + H2O <=> alpha-Fluoro-beta-alanine + CO2 + Ammonia (R08228, EC 3.5.1.6)

[Pathways]
Drug metabolism - other enzymes (map00983)

[Cross-references]
CAS: 3821-81-6
PubChem: 51090958
ChEBI: 80626
NIKKAJI: J79.862B
